Caption: Exosome biogenesis and regulation. Schematic representation of exosome biogenesis and uptake. Exosomes are initially formed as intraluminal vesicles by multivesicular bodies (MVBs). MVB formation has two mechanisms. The endosomal sorting complex required for transport (ESCRT)-dependent pathway requires a complex constituent of ESCRT, Vps4 (vacuolar protein sorting-associated protein), and Hsp70 (heat-shock protein). The typical proteins Tsg101 and Alix for exosome identification belong to the ESCRT complex and represent ESCRT. The other pathway involves ESCRT-independent pathways, which are dependent on Hsp70 binding phospholipids to assemble MVBs. After secretion, the recipient cells mainly uptake those exosomes in three ways: (1) endocytosis, by which exosomes enter into the recipient cell cytosol directly; (2) fusion, by which the exosome cargo is mainly released to the recipient cytosol; or (3) ligands, by which exosomes interact with the recipient cells either by inducing internalization or eliciting intracellular signaling cascades without being internalized.
Paper: Exosomes and Their Noncoding RNA Cargo Are Emerging as New Modulators for Diabetes Mellitus. Wenguang Chang, et al. Cells. 2019 Aug;8(8):853. PMC6721737, F1
Pathway figure: Exosome biogenesis and regulation
